Organism: Saccharomyces cerevisiae S288C
Source: YHTP2008, clusters from affinity purification and mass spectrometry

Subunits:
- OCA1
- OCA2
- OCA4
- OCA5
- OCA6
- SIW14

Related known complex: OCA complex

Complex: High-throughput cluster 69